SynGO synapse annotation of Ppp1r9b
Organism: Mus musculus
Type: Gene Ontology causal activity model
Rationale: Figure 3: Spinophilin (aka. neurabin-2, gene PPP1R9B) knockout resulted in a decreased spine density in caudatoputamen of young P15 mice (and a small but not significant increase) in adult mice. The size, shape, and variability of spines was knock affected in knockouts. "To further characterize dendritic morphology in the knockout mice, we cultured hippocampal neurons at low density to estimate the number of spine-like protrusions (or filopodia) and synapses. Cells were stained at various intervals with the F-actin stain, phalloidin, or anti-tubulin to determine the number of spine-like protrusions or with anti-synaptophysin to determine the number of synaptic terminals. In contrast to high-density cultures (37), in our low-density cultures, filopodia appeared somewhere between 14 and 21 days in vitro. In cultures from the knockout mice, these filopodia were present much earlier in development and in much larger numbers (Table 1). However, the number of synaptophysin puncta was similar in the knockout and wild-type cultures at each time point (Table 1)." Figure 4: Regulation of AMPA and NMDA receptors Is altered in Spinophilin knockout mice. Figure 5: Spinophilin knockout mice exhibit reduced LTD, but normal LTP.. Experimental description: M&M: "Generation of Spinophilin Knockout Mice. The targeting vector consisted of a 3.5-kb left arm and a 4.0-kb right arm, derived from genomic DNA flanking the first exon of spinophilin."
Gene products: Ppp1r9b

Annotated activities:
1. activity of Ppp1r9b [cell-based assay, confocal microscopy, knockout, patch-clamp recording: PMID 10922077]
   part of: regulation of postsynapse assembly (occurs in striatum) [PMID 10922077]